iLJ478: Folate Metabolism
Organism: Thermotoga maritima MSB8
21 reactions and 14 genes.

1. 4-amino-4-deoxychorismate synthase (ADCS), EC 2.6.1.85
   Chorismate + L-Glutamine => 4-amino-4-deoxychorismate + L-Glutamate  (cytosol)
   Rhea 11672, 11675; KEGG R01716; MetaNetX MNXR95440

2. 4-aminobenzoate synthase (ADCL), EC 4.1.3.38
   4-amino-4-deoxychorismate => 4-Aminobenzoate + H+ + Pyruvate  (cytosol)
   Rhea 16201, 16203; KEGG R05553; MetaNetX MNXR95436

3. Dihydropteroate synthase (FOLD3), EC 2.5.1.15
   2 Amino 4 hydroxy 6 hydroxymethyl 7 8 dihydropteridine diphosphate + 4-Aminobenzoate => Dihydropteroate + Diphosphate  (cytosol)
   Genes: TM0040
   MetaNetX MNXR143108

4. Dihydrofolate synthase (DHFS), EC 6.3.2.12, 6.3.2.17
   ATP + Dihydropteroate + L-Glutamate => ADP + 7,8-Dihydrofolate + H+ + Phosphate  (cytosol)
   Genes: TM0166
   Rhea 23585, 23587; KEGG R02237; MetaNetX MNXR140043

5. Dihydrofolate reductase (DHFR), EC 1.5.1.3
   7,8-Dihydrofolate + H+ + NADPH <=> NADP+ + 5,6,7,8-Tetrahydrofolate  (cytosol)
   Genes: TM1641
   Rhea 15010, 15009; KEGG R00939; MetaNetX MNXR97401

6. Folylpolyglutamate synthetase TM (FPGS_tm), EC 6.3.2.17
   4 ATP + 4 L-Glutamate + 5,6,7,8-Tetrahydrofolate <=> 4 ADP + 4 H+ + 4 Phosphate + Tetrahydrofolyl Glu 2  (cytosol)
   Genes: TM0166
   MetaNetX MNXR143109

7. Formate-tetrahydrofolate ligase (FTHFLi), EC 6.3.4.3
   ATP + Formate + 5,6,7,8-Tetrahydrofolate <=> 10-Formyltetrahydrofolate + ADP + Phosphate  (cytosol)
   Genes: TM1766
   Rhea 20221, 20223; KEGG R00943; MetaNetX MNXR99672

8. Methenyltetrahydrofolate cyclohydrolase (MTHFC), EC 3.5.4.9, 1.5.1.15
   H2O + 5,10-Methenyltetrahydrofolate <=> 10-Formyltetrahydrofolate + H+  (cytosol)
   Genes: TM1767
   Rhea 23701, 23700; KEGG R01655; MetaNetX MNXR101748

9. Formimidoyltransferase cyclodeaminase (GluForTx), EC 4.3.1.4, 2.1.2.5
   N-Formimidoyl-L-glutamate + H+ + 5,6,7,8-Tetrahydrofolate <=> 5-Formiminotetrahydrofolate + L-Glutamate  (cytosol)
   Genes: TM0843
   Rhea 15097, 15100; KEGG R02287; MetaNetX MNXR100281

10. Formimidoyltransferase cyclodeaminase reversible (FTCD), EC 4.3.1.4
   5-Formiminotetrahydrofolate + 2 H+ <=> 5,10-Methenyltetrahydrofolate + Ammonium  (cytosol)
   Genes: TM1560
   Rhea 22737, 22736; KEGG R02302; MetaNetX MNXR99667

11. Methylenetetrahydrofolate dehydrogenase (NADP) (MTHFD), EC 1.5.1.5
   5,10-Methylenetetrahydrofolate + NADP+ <=> 5,10-Methenyltetrahydrofolate + NADPH  (cytosol)
   Genes: TM1767
   Rhea 22814, 22813; KEGG R01220; MetaNetX MNXR101749

12. 5-Formyltetrahydrofolate (GLUFT), EC 2.1.2.5
   5-Formyltetrahydrofolate + L-Glutamate + H+ => N-Formyl-L-glutamate + 5,6,7,8-Tetrahydrofolate  (cytosol)
   Genes: TM0843
   Rhea 23243, 23240; KEGG R03189; MetaNetX MNXR100282

13. Glycine cleavage system, cytosol (GLYCL_2), EC 1.4.4.2, 1.8.1.4, 2.1.2.10
   CO2 + 5,10-Methylenetetrahydrofolate + NADH + Ammonium => Glycine + NAD+ + 5,6,7,8-Tetrahydrofolate  (cytosol)
   Genes: gcvT
   Rhea 27760, 27759; KEGG R01221; MetaNetX MNXR100330

14. GTP cyclohydrolase I (GTPCI), EC 3.5.4.16
   GTP + H2O => 2-Amino-4-hydroxy-6-(erythro-1,2,3-trihydroxypropyl)dihydropteridine triphosphate + Formate + H+  (cytosol)
   Genes: TM0039
   Rhea 17476, 17473; KEGG R00424; MetaNetX MNXR100453

15. Alkaline phosphatase  Dihydroneopterin (AKP1), EC 3.1.3.1
   2-Amino-4-hydroxy-6-(erythro-1,2,3-trihydroxypropyl)dihydropteridine triphosphate + 3 H2O => Dihydroneopterin + 2 H+ + 3 Phosphate  (cytosol)
   Genes: TM0156
   KEGG R04620; MetaNetX MNXR139295

16. Dihydroneopterin aldolase (DHNPA)
   Dihydroneopterin => 2 Amino 4 hydroxy 6 hydroxymethyl 7 8 dihydropteridine + Glycolaldehyde + H+  (cytosol)
   MetaNetX MNXR138235

17. 2-amino-4-hydroxy-6-hydroxymethyldihydropteridine diphosphokinase (HPPK)
   2 Amino 4 hydroxy 6 hydroxymethyl 7 8 dihydropteridine + ATP => 2 Amino 4 hydroxy 6 hydroxymethyl 7 8 dihydropteridine diphosphate + AMP + H+  (cytosol)
   Genes: TM0041
   MetaNetX MNXR138523

18. Dihydroneopterin triphosphate pyrophosphatase (DNTPPA), EC 3.6.1.67
   2-Amino-4-hydroxy-6-(erythro-1,2,3-trihydroxypropyl)dihydropteridine triphosphate + H2O => Dihydroneopterin monophosphate + H+ + Diphosphate  (cytosol)
   Genes: TM0317
   Rhea 25302, 25305; KEGG R04638; MetaNetX MNXR97680

19. Dihydroneopterin monophosphate dephosphorylase (DNMPPA), EC 3.6.1.-
   Dihydroneopterin monophosphate + H2O => Dihydroneopterin + Phosphate  (cytosol)
   Genes: TM0317
   Rhea 25308, 25309; KEGG R04621; MetaNetX MNXR126238

20. 6-pyruvoyltetrahydropterin synthase (PTHPS), EC 4.2.3.12
   2-Amino-4-hydroxy-6-(erythro-1,2,3-trihydroxypropyl)dihydropteridine triphosphate => 6-Pyruvoyl-5,6,7,8-tetrahydropterin + Inorganic triphosphate  (cytosol)
   Genes: TM0038
   Rhea 22050, 22051; KEGG R04286; MetaNetX MNXR141260

21. 5,10-methylenetetrahydrofolate reductase (NADH) (MTHFR2), EC 1.5.1.20
   2 H+ + 5,10-Methylenetetrahydrofolate + NADH <=> 5-Methyltetrahydrofolate + NAD+  (cytosol)
   Genes: TM0270
   Rhea 19822, 19823; KEGG R07168; MetaNetX MNXR101751

Genes: TM0156, TM1641, TM0166, TM0317, TM0040, TM1560, TM1766, TM0843, gcvT, TM0039, TM0041, TM1767, TM0270, TM0038